Enzyme: (N-acetylneuraminyl)-galactosylglucosylceramide N-acetylgalactosaminyltransferase
EC 2.4.1.92
Class: Transferases > Glycosyltransferases > Hexosyltransferases
Systematic name: UDP-N-acetyl-alpha-D-galactosamine:O-(N-acetyl-alpha-neuraminyl)-(2->3)-O-beta-D-galactopyranosyl-(1->4)-beta-D-glucopyranosyl-(1<->1)-ceramide 4-beta-N-acetyl-D-galactosaminyltransferase
Also called: uridine diphosphoacetylgalactosamine-ganglioside GM3 acetylgalactosaminyltransferase; ganglioside GM2 synthase; ganglioside GM3 acetylgalactosaminyltransferase; GM2 synthase; UDP acetylgalactosamine-(N-acetylneuraminyl)-D-galactosyl-D-glucosylceramide acetylgalactosaminyltransferase; UDP-N-acetyl-D-galactosamine:1-O-[O-(N-acetyl-alpha-neuraminyl)-(2->3)-O-beta-D-galactopyranosyl-(1->4)-beta-D-glucopyranosyl]-ceramide 1,4-beta-N-acetyl-D-galactosaminyltransferase acetylgalactosaminyltransferase; UDP-N-acetylgalactosamine GM3 N-acetylgalactosaminyltransferase; uridine diphosphoacetylgalactosamine-acetylneuraminylgalactosylglucosylceramide acetylgalactosaminyltransferase; uridine diphosphoacetylgalactosamine-hematoside acetylgalactosaminyltransferase; GM2/GD2-synthase; beta-1,4N-acetylgalactosaminyltransferase; asialo-GM2 synthase; GalNAc-T; UDP-N-acetyl-D-galactosamine:(N-acetylneuraminyl)-D-galactosyl-D-glucosylceramide N-acetyl-D-galactosaminyltransferase; UDP-N-acetyl-D-galactosamine:1-O-[O-(N-acetyl-alpha-neuraminyl)-(2->3)-O-beta-D-galactopyranosyl-(1->4)-beta-D-glucopyranosyl]-ceramide 4-beta-N-acetyl-D-galactosaminyltransferase

## Reaction
* UDP-N-acetyl-alpha-D-galactosamine + O-(N-acetyl-alpha-neuraminyl)-(2->3)-O-beta-D-galactopyranosyl-(1->4)-beta-D-glucopyranosyl-(1<->1)-ceramide = UDP + O-2-(acetylamino)-2-deoxy-beta-D-galactopyranosyl-(1->4)-O-[N-acetyl-alpha-neuraminyl-(2->3)]-O-beta-D-galactopyranosyl-(1->4)-beta-D-glucopyranosyl-(1<->1)-ceramide

## Reactions in KEGG
* UDP-N-acetyl-D-galactosamine + Lactosylceramide <=> UDP + GA2 (R03490)
* UDP-N-acetyl-D-galactosamine + GD3 <=> UDP + GD2 (R05109)
* UDP-N-acetyl-D-galactosamine + Lactosylceramide <=> UDP + GA2 (R05938)
* UDP-N-acetyl-D-galactosamine + GM3 <=> UDP + GM2 (R05939)
* UDP-N-acetyl-D-galactosamine + GD3 <=> UDP + GD2 (R05946)
* UDP-N-acetyl-D-galactosamine + GT3 <=> UDP + GT2 (R05952)
* UDP-N-acetyl-D-galactosamine + Lactosylceramide sulfate <=> UDP + Gangliotriaosylceramide-II3 sulfate (R12962)
* UDP-N-acetyl-D-galactosamine + GM3 <=> UDP + N-Acetyl-D-galactosaminyl-(N-acetylneuraminyl)-D-galactosyl-D-glucosylceramide (R04584)

## Substrates
* UDP-N-acetyl-alpha-D-galactosamine; O-(N-acetyl-alpha-neuraminyl)-(2->3)-O-beta-D-galactopyranosyl-(1->4)-beta-D-glucopyranosyl-(1<->1)-ceramide

## Products
* UDP; O-2-(acetylamino)-2-deoxy-beta-D-galactopyranosyl-(1->4)-O-[N-acetyl-alpha-neuraminyl-(2->3)]-O-beta-D-galactopyranosyl-(1->4)-beta-D-glucopyranosyl-(1<->1)-ceramide

## Pathways
* Sphingolipid metabolism (map00600)
* Glycosphingolipid biosynthesis - ganglio series (map00604)
* Metabolic pathways (map01100)

## Comment
* This enzyme catalyses the formation of the gangliosides (i.e. sialic-acid-containing glycosphingolipids) GM2, GD2 and SM2 from GM3, GD3 and SM3, respectively. Asialo-GM3 [3] and lactosylceramide [2] are also substrates, but glycoproteins and oligosaccharides are not substrates.

## Orthologs
* (N-Acetylneuraminyl)-galactosylglucosylceramide N-acetylgalactosaminyltransferase (B4GALNT1, GALGT, K00725): human B4GALNT1

## History
* EC 2.4.1.92 created 1976, modified 2006

## References
* Dicesare JL and Dain JA. The enzymic synthesis of ganglioside. IV. UDP-N-acetylgalactosamine: (N-acetylneuraminyl)-galactosylglucosyl ceramide N-acetylgalactosaminyltransferase in rat brain. Biochim Biophys Acta 231:385-93 (1971) PMID:5554906
* Pohlentz G et al. Both GA2, GM2, and GD2 synthases and GM1b, GD1a, and GT1b synthases are single enzymes in Golgi vesicles from rat liver. Proc Natl Acad Sci U S A 85:7044-8 (1988) PMID:3140234
* Hidari JK et al. beta 1-4N-acetylgalactosaminyltransferase can synthesize both asialoglycosphingolipid GM2 and glycosphingolipid GM2 in vitro and in vivo: isolation and characterization of a beta 1-4N-acetylgalactosaminyltransferase cDNA clone from rat ascites hepatoma cell line AH7974F. Biochem J 303 ( Pt 3):957-65 (1994) PMID:7980468
* Hashimoto Y et al. Purification and characterization of UDP-N-acetylgalactosamine GM3/GD3 N-acetylgalactosaminyltransferase from mouse liver. J Biol Chem 268:25857-64 (1993) PMID:8245020
* Nagai K and Ishizuka I. Biosynthesis of monosulfogangliotriaosylceramide and GM2 by N-acetylgalactosaminyltransferase from rat brain. J Biochem (Tokyo) 101:1115-27 (1987) PMID:3115968
* Furukawa K et al. Beta1,4-N-acetylgalactosaminyltransferase--GM2/GD2 synthase: a key enzyme to control the synthesis of brain-enriched complex gangliosides. Biochim Biophys Acta 1573:356-62 (2002) PMID:12417418
* Yamashita T et al. Interruption of ganglioside synthesis produces central nervous system degeneration and altered axon-glial interactions. Proc Natl Acad Sci U S A 102:2725-30 (2005) PMID:15710896
